Organism: Streptomyces avermitilis (strain ATCC 31267 / DSM 46492 / JCM 5070 / NBRC 14893 / NCIMB 12804 / NRRL 8165 / MA-4680)

Sub-pathway: protein N(6)-(lipoyl)lysine from octanoyl-[acyl-carrier-protein]
Step 1 of 2: Octanoyltransferase, gene lipB (SAV_6010), UniProt Q82AP6, EC 2.3.1.181
  octanoyl-[ACP] + L-lysyl-[protein] = N(6)-octanoyl-L-lysyl-[protein] + holo-[ACP] + H(+) [RHEA:17665]
  Location: Cytoplasm
  Evidence for the pathway: by sequence model
Step 2 of 2: Lipoyl synthase, gene lipA (SAV_6009), UniProt Q82AP7, EC 2.8.1.8
  [[Fe-S] cluster scaffold protein carrying a second [4Fe-4S](2+) cluster] + N(6)-octanoyl-L-lysyl-[protein] + 2 oxidized [2Fe-2S]-[ferredoxin] + 2 S-adenosyl-L-methionine + 4 H(+) = [[Fe-S] cluster scaffold protein] + N(6)-[(R)-dihydrolipoyl]-L-lysyl-[protein] + 4 Fe(3+) + 2 hydrogen sulfide + 2 5'-deoxyadenosine + 2 L-methionine + 2 reduced [2Fe-2S]-[ferredoxin] [RHEA:16585]
  Cofactors: [4Fe-4S] cluster
  Location: Cytoplasm
  Evidence for the pathway: by sequence model

Pathway: protein lipoylation via endogenous pathway (protein modification) in Streptomyces avermitilis (strain ATCC 31267 / DSM 46492 / JCM 5070 / NBRC 14893 / NCIMB 12804 / NRRL 8165 / MA-4680).
